Target: MED1
Organism: Homo sapiens
Identifier: Q15648
Protein name: Mediator of RNA polymerase II transcription subunit 1

Regulation collected from pathway and interaction resources:
1. PRKDC (DNA-dependent protein kinase catalytic subunit) acts on MED1 [PhosphoSite, Sparser, iPTMnet; PMID 12356758, 16314496, 23850489, 28045951, 31466944]
2. MAPK1 (Mitogen-activated protein kinase 1) activates MED1 [BEL-Large-Corpus, HPRD, PhosphoNetworks, PhosphoSite, SIGNOR, iPTMnet, phosphoELM; PMID 12356758, 16314496, 15212693]
3. MAPK3 (Mitogen-activated protein kinase 3) activates MED1 [HPRD, PhosphoNetworks, PhosphoSite, SIGNOR, Wang, iPTMnet, phosphoELM; PMID 12356758, 16314496]
4. ATM (Serine-protein kinase ATM) acts on MED1 [HPRD, PhosphoSite, SPIKE, iPTMnet, phosphoELM; PMID 17525332]
5. ATR (Serine/threonine-protein kinase ATR) acts on MED1 [SPIKE; PMID 17478428]
6. CDK2 (Cyclin-dependent kinase 2) acts on MED1 [HPRD, NetworKIN, PhosphoSite, iPTMnet, phosphoELM; PMID 17570479]
7. CDK7 (Cyclin-dependent kinase 7) acts on MED1 [PhosphoSite, Sparser; PMID 31466944]
8. Signalling regulators without a cited paper, each acts on MED1: CHEK1 [PhosphoSite, iPTMnet]
9. Signalling regulators without a cited paper, each activates MED1: PCMT1 [Wang]
10. AR (Androgen receptor) induces transcription of MED1 [ExTRI, RegNetwork, TRED, TRRUST, DoRothEA confidence A; PMID 17483314, 21593191, 23887938, 24778216]
11. hsa-miR-205-5p targets the mRNA of MED1 [miRTarBase, miRecords; PMID 20065103, 22869146]
12. Phosphorylation at Thr704 by CHEK1 [PhosphoSite]
13. Phosphorylation at Ser816 by ATM [PhosphoSite]
14. Phosphorylation at Ser872 by ATM [PhosphoSite]
15. Phosphorylation at Ser874 by ATM [PhosphoSite]
16. Phosphorylation at Ser887 by ATM [PhosphoSite]
17. Phosphorylation at Ser953 by ATM [HPRD, PhosphoSite, phosphoELM]
18. Phosphorylation at Thr1032 by MAPK3 [HPRD, PhosphoNetworks, PhosphoSite, SIGNOR; PMID 12356758]; MAPK1 [HPRD, PhosphoNetworks, PhosphoSite, SIGNOR; PMID 16314496]
19. Phosphorylation at Ser1134 by ATM [HPRD, PhosphoSite, phosphoELM]
20. Phosphorylation at Ser1141 by ATM [PhosphoSite]
21. Phosphorylation at Ser1147 by ATM [PhosphoSite]
22. Phosphorylation at Ser1207 by CDK2 [HPRD, PhosphoSite, phosphoELM]
23. Phosphorylation at Thr1215 by CDK2 [HPRD, PhosphoSite, phosphoELM]
24. Phosphorylation at Thr1457 by MAPK1 [BEL-Large-Corpus, KEA, PhosphoNetworks, PhosphoSite, SIGNOR, phosphoELM; PMID 12356758, 16314496, 15212693]; MAPK3 [KEA, PhosphoNetworks, PhosphoSite, SIGNOR, phosphoELM; PMID 12356758, 16314496]; CDK7 [PhosphoSite, Sparser; PMID 31466944]; PRKDC [PhosphoSite, Sparser; PMID 23850489]
25. Binding partners, no direction known: AR [HINT, HPRD, SPIKE; PMID 12218053, 33640491, 16713569]; BRCA1 [HPRD, SPIKE; PMID 15208681, 16713569]; CDK19 [HINT, SPIKE; PMID 32707033, 33961781, 17145710]; CDK8 [HINT, NetPath; PMID 18418385, 20098423, 26496610, 29568061, 32707033, 33961781, 17000779]; ESR1 [HINT, HPRD, Lit-BM-17; PMID 10760302, 10770935, 11867769, 12738788, 15886699, 18391015, 9653119]; ESR2 [HINT, HPRD, Lit-BM-17, SPIKE; PMID 10770935, 11500849, 11867769, 21182203]; GATA1 [DIP, HPRD; PMID 17132730, 11724781]; HNF4A [HINT, HPRD, SPIKE; PMID 12089346, 12101254]; MDM2 [HPRD, SPIKE; PMID 15848166]; MED1 [DIP, HPRD, NetPath; PMID 9444950, 12037571, 12562779, 17000779]; MED10 [HINT, SPIKE; PMID 14576168, 14638676, 15175163, 24882805, 33961781, 35271311, 17145710]; MED12 [HINT, HPRD, NetPath; PMID 20098423, 26496610, 33961781, 15175163, 17000779]; MED14 [HINT, HPRD, SPIKE; PMID 20098423, 33958484, 33961781, 35271311, 15175163, 17145710]; MED19 [HINT, SPIKE; PMID 14576168, 14638676, 15175163, 21729782, 33961781, 35271311, 17145710]; MED21 [HINT, IntAct; PMID 24882805, 33961781, 35271311]; MED23 [HINT, NetPath; PMID 20098423, 33961781, 17000779]; MED25 [HINT, HPRD; PMID 20098423, 25792360, 33961781, 14983011, 17641689]; MED26 [HINT, SPIKE; PMID 15175163, 20098423, 21729782, 33961781, 17145710]; MED29 [HINT, SPIKE; PMID 14638676, 15175163, 15989967, 33961781, 35271311, 17145710]; MED6 [HINT, NetPath; PMID 33961781, 35271311, 17000779]; MED7 [HINT, IntAct; PMID 24882805, 33961781]; MED8 [HINT, HPRD; PMID 33961781, 35271311, 12584197]; MED9 [HINT, HPRD, SPIKE; PMID 14638676, 15175163, 24882805, 33958484, 33961781, 35271311, 36201575, 17145710]; NR1H2 [HINT, HPRD, Lit-BM-17; PMID 26120082, 15604093]; NR4A1 [HPRD, SPIKE; PMID 12082103, 16713569]; PPARA [HPRD, InnateDB; PMID 9653119, 10891484]; PPARG [BioGRID, Cui2007, HINT, HPRD, LMPID, Lit-BM-17, SPIKE, Wang; PMID 33713599, 10037764, 10935544, 10944516, 11027271, 11500849, 15026545, 16554032, 17011503, 17468099, 17704298, 22070604, 30651555, 32075969, 36469765, 12037571, 15604093, 9325263, 12556447, 17145710]; RARA [HINT, HPRD, IntAct, Lit-BM-17, SPIKE; PMID 10760302, 17641689, 21478865, 25303530, 9653119, 16713569]; RORA [HPRD, SPIKE; PMID 10478845, 16713569]; RXRA [HINT, HPRD, InnateDB, IntAct, Lit-BM-17, Wang; PMID 10935544, 11027271, 11438648, 21478865, 9653119, 10891484]
26. Binding partners, no direction known: THRA [HINT, HPRD, InnateDB, Lit-BM-17, SPIKE; PMID 10037764, 10733574, 10891484, 16799563, 18391015, 21868449, 9653119, 11117530]; THRB [HPRD, InnateDB; PMID 9325263, 10891484]; TRAF2 [Cui2007, Wang]; VDR [HINT, HPRD, IntAct, Lit-BM-17; PMID 10235266, 10733574, 10753860, 12403843, 12796488, 17786964, 21478865, 9653119, 10198638]

Intercellular roles and location: intracellular
NetPath pathways: Hedgehog